Pathway: glycerol degradation via glycerol kinase pathway
Organism: Streptococcus gordonii (strain Challis / ATCC 35105 / BCRC 15272 / CH1 / DL1 / V288)

Class: Polyol metabolism

Sub-pathway: sn-glycerol 3-phosphate from glycerol
Step 1 of 1: Glycerol kinase, gene glpK (SGO_0632), UniProt A8AVX5, EC 2.7.1.30
  glycerol + ATP = sn-glycerol 3-phosphate + ADP + H(+) [RHEA:21644]
  Regulation: Activated by phosphorylation and inhibited by fructose 1,6-bisphosphate (FBP).
  Function: Key enzyme in the regulation of glycerol uptake and metabolism. Catalyzes the phosphorylation of glycerol to yield sn-glycerol 3-phosphate.
  Evidence for the pathway: by sequence model
